Endocytic vesicles
Parkinson's Disease Map. Organism: Homo sapiens.

Steps:
1. RAB10 [Golgi] => RAB10 {phosphorylated at T73} [Golgi] (catalysed by LRRK2 [Golgi]; PMID 26824392)
2. RAB8A [Golgi] => RAB8A {phosphorylated at T72} [Golgi] (catalysed by LRRK2 [Golgi]; PMID 26824392)
3. LRRK2 [Golgi] + GAK [Golgi] + RAB29 [Golgi] => LRRK2:RAB7L1:GAK (LRRK2:RAB29:GAK) [Golgi] (PMID 24510904, 23395371)
4. LRRK2:RAB7L1:GAK (LRRK2:RAB29:GAK) [Golgi] activates vesicle sorting [neuron] (PMID 24510904, 23395371)
5. SNCA {ubiquitinated} [neuron] => SNCA {ubiquitinated} [neuron] (catalysed by NEDD4 [neuron]; PMID 21953697, 24831002)
6. SNCA {ubiquitinated} [neuron] => SNCA {ubiquitinated at S129, ubiquitinated} [early endosome] (catalysed by ESCRT-III complex (CHMP2B) [neuron]; PMID 21953697, 24831002)
7. SNCA {ubiquitinated} [neuron] => SNCA {ubiquitinated} [late endosome] (catalysed by ESCRT-III complex (CHMP2B) [neuron]; PMID 21953697, 24831002)
8. RAB7A [neuron] + LRRK2 {mutated G2019S} [neuron] => LRRK2:RAB7 (RAB7A:LRRK2 {mutated G2019S}) [neuron] (association; PMID 25080504)
9. late endosome [late endosome] => lysosome [lysosome] (requires RAB7A {GTP} [late endosome]; catalysed by LRRK2:RAB7 (RAB7A:LRRK2 {mutated G2019S}) [neuron]; PMID 10679007, 17637737, 21878991, 22193161, 25080504)
10. early endosome [early endosome] => late endosome [late endosome] (inhibited by LRRK2:RAB7 (RAB7A:LRRK2 {mutated G2019S}) [neuron]; PMID 25080504)
11. late endosome [late endosome] => multivesicular body [multivesicular body] (catalysed by ATP13A2 [multivesicular body]; PMID 18309064, 24603074, 21645191)
12. multivesicular body [multivesicular body] => exosome [exosome] (requires Ca2+ [neuron], thapsigargin [neuron], methylamine [neuron], ionomycin [neuron], ESCRT-I complex (TSG101) [neuron], ceramide [neuron]; inhibited by BAPTA [neuron]; PMID 25392495, 20484626)
13. exosome [exosome] => GAPDH + ANXA2 + HSP70 + PDCD6IP + flotillin (FLOT2:FLOT1) + protofibril (SNCA) + SNCA (PMID 20484626)
14. protofibril (SNCA) => protofibril (SNCA) [neuron] (transport; catalysed by pinocytosis [neuron], LAG3 [neuron]; PMID 21982369, 27708076)
15. Ca2+ => Ca2+ [neuron] (transport; requires protofibril (SNCA) [neuron], ionomycin [neuron]; inhibited by BAPTA [neuron]; PMID 20484626, 17715357)
16. protofibril (SNCA) [neuron] activates protofibril (SNCA) [neuron] (PMID 12124613, 12367530, 22014436, 11425308)
17. IGF2R [early endosome] + CTSD (52kDa) [early endosome] => CTSD:M6PR (IGF2R:CTSD (52kDa)) [early endosome] (association; PMID 23773064)
18. CTSD:M6PR (IGF2R:CTSD (52kDa)) [early endosome] => CTSD:M6PR (CTSD (52kDa):IGF2R) [late endosome] (transport; PMID 25669742, 23773064, 24152121)
19. CTSD:M6PR (CTSD (52kDa):IGF2R) [late endosome] => CTSD (52kDa) [late endosome] + IGF2R [late endosome] (catalysed by endosomal lumen acidification [late endosome]; PMID 23773064)
20. CTSD (52kDa) [late endosome] => CTSD (44kDa) [late endosome] (catalysed by endosomal lumen acidification [late endosome]; PMID 23773064)
21. CTSD (44kDa) [late endosome] => CTSD (44kDa) [lysosome] (transport; PMID 23773064)
22. RAB7A [neuron] => RAB7A [late endosome] (uncertain step; catalysed by LRRK2 [neuron]; PMID 22171073)
23. recycling endosome [recycling endosome] => late endosome [late endosome] (catalysed by RAB32 [recycling endosome]; PMID 25360523)
24. retromer VPS sub-complex (VPS35:VPS26A:VPS29:VPS26B) [early endosome] + SNX12:SNX3 [early endosome] => SNX retromer (VPS sub-complex (VPS26B:VPS26A:VPS35:VPS29):SNX12:SNX3) [early endosome] (PMID 22193161)
25. early endosome [early endosome] <=> late endosome [late endosome] (requires RAB5A [early endosome], SNX retromer (VPS sub-complex (VPS26B:VPS26A:VPS35:VPS29):SNX12:SNX3) [early endosome], SNX-BAR retromer (SNX-BAR sub-complex:RAB7-bound VPS sub-complex (RAB7A {GTP}:retromer VPS sub-complex)) [late endosome]; modulated by retrograde transport, endosome to Golgi [neuron]; PMID 22193161, 21878991)
26. retromer VPS sub-complex (VPS35:VPS26A:VPS29:VPS26B) [early endosome] inhibits BACE1 [early endosome] (PMID 22105352)
27. DNAJC13 [neuron] activates SNX retromer (VPS sub-complex (VPS26B:VPS26A:VPS35:VPS29):SNX12:SNX3) [early endosome] (PMID 24643499)
28. RAB5B [neuron] + LRRK2 [neuron] => LRRK2:RAB5B [neuron] (association; PMID 18445495, 22110348)
29. LRRK2:RAB5B [neuron] activates neurite outgrowth [neuron] (PMID 18445495, 22110348)
30. retromer VPS sub-complex (VPS26B:VPS35:VPS26A:VPS29) [late endosome] inhibits BACE1 [late endosome] (PMID 22105352)
31. retromer VPS sub-complex (VPS26B:VPS35:VPS26A:VPS29) [late endosome] + RAB7A {GTP} [late endosome] => RAB7-bound VPS sub-complex (RAB7A {GTP}:retromer VPS sub-complex) [late endosome] (association; PMID 22193161)
32. RAB7-bound VPS sub-complex (RAB7A {GTP}:retromer VPS sub-complex) [late endosome] + SNX-BAR sub-complex (SNX32:SNX1:SNX5:SNX6:SNX2) [late endosome] => SNX-BAR retromer (SNX-BAR sub-complex:RAB7-bound VPS sub-complex (RAB7A {GTP}:retromer VPS sub-complex)) [late endosome] (association; PMID 22193161)
33. RAB7A {GTP} [late endosome] => RAB7A {GDP} [late endosome] (catalysed by TBC1D5 [neuron]; PMID 22193161)
34. RAB7A {GDP} [late endosome] => RAB7A {GTP} [late endosome] (PMID 22193161)
35. Zn2+ [neuron] => Zn2+ [multivesicular body] (catalysed by ATP13A2 [multivesicular body]; PMID 24603074)
36. ATP13A2 [multivesicular body] may activate ESCRT-I complex (TSG101) [neuron] (PMID 25392495)
37. neutral sphingomyelinase [neuron] activates ceramide [neuron] (PMID 25392495, 20484626)
38. thapsigargin [neuron] modulates Ca2+ [neuron] (PMID 20484626)

Genes: SNCA, VPS26B, VPS35, VPS26A, VPS29, RAB7A, SNX32, SNX1, SNX5, SNX6, SNX2, IGF2R, CTSD, TSG101, CHMP2B, LRRK2, RAB5B, RAB29, GAK, SNX12, SNX3, FLOT2, FLOT1, TBC1D5, GAPDH, LAMP3, ATP13A2, HSPA1A, RAB32, PDCD6IP, BACE1, DNAJC13, RAB5A, RAB8A, ANXA2, RAB10, LAG3, NEDD4, HSPA4

Small molecules and drugs: Zn2+, Ca2+, ceramide, ionomycin, methylamine, BAPTA, thapsigargin

Outcomes and processes: retrograde transport, endosome to Golgi, vesicle sorting, endosomal lumen acidification, neurite outgrowth, pinocytosis